A drug

[Properties]
* Formula: C16H13ClN2O2
* Exact mass: 300.0666
* Mol weight: 300.74

[Efficacy]
* Minor tranquilizer

[Diseases]
* Insomnia

[Pathways of the targets]
* Neuroactive ligand-receptor interaction (hsa04080)
* GABAergic synapse (hsa04727)

[Class]
* Neuropsychiatric agent
* DG01835  Benzodiazepine sedative-hypnotics
* DG03202  Hypnotic
* DG01567  GABA-A receptor agonist

The drug described above: Temazepam (USP/INN)
KEGG drug D00370
Also called: Restoril (TN)

[Products]
* TEMAZEPAM (A-S Medication Solutions), TEMAZEPAM (Actavis Pharma), TEMAZEPAM (Advanced Rx Pharmacy of Tennessee), TEMAZEPAM (Advanced Rx Pharmacy of Tennessee), TEMAZEPAM (Alembic Pharmaceuticals Limited), TEMAZEPAM (Alembic Pharmaceuticals), TEMAZEPAM (Amneal Pharmaceuticals of New York LLC), TEMAZEPAM (Aphena Pharma Solutions - Tennessee), TEMAZEPAM (Aphena Pharma Solutions - Tennessee), TEMAZEPAM (Aphena Pharma Solutions - Tennessee), TEMAZEPAM (Aphena Pharma Solutions - Tennessee), TEMAZEPAM (Aphena Pharma Solutions - Tennessee), TEMAZEPAM (Aphena Pharma Solutions - Tennessee), TEMAZEPAM (Ascend Laboratories), TEMAZEPAM (Asclemed USA), TEMAZEPAM (AvPAK), TEMAZEPAM (Bryant Ranch Prepack), TEMAZEPAM (Bryant Ranch Prepack), TEMAZEPAM (Bryant Ranch Prepack), TEMAZEPAM (Bryant Ranch Prepack), TEMAZEPAM (Bryant Ranch Prepack), TEMAZEPAM (Bryant Ranch Prepack), TEMAZEPAM (Bryant Ranch Prepack), TEMAZEPAM (Bryant Ranch Prepack), TEMAZEPAM (Bryant Ranch Prepack), TEMAZEPAM (Bryant Ranch Prepack), TEMAZEPAM (Bryant Ranch Prepack), TEMAZEPAM (Bryant Ranch Prepack), TEMAZEPAM (Bryant Ranch Prepack), TEMAZEPAM (Bryant Ranch Prepack), TEMAZEPAM (Bryant Ranch Prepack), TEMAZEPAM (Bryant Ranch Prepack), TEMAZEPAM (Bryant Ranch Prepack), TEMAZEPAM (Bryant Ranch Prepack), TEMAZEPAM (Golden State Medical Supply), TEMAZEPAM (Major Pharmaceuticals), TEMAZEPAM (NuCare Pharmaceuticals), TEMAZEPAM (NuCare Pharmaceuticals), TEMAZEPAM (PD-Rx Pharmaceuticals), TEMAZEPAM (PD-Rx Pharmaceuticals), TEMAZEPAM (Preferred Pharmaceuticals), TEMAZEPAM (Preferred Pharmaceuticals), TEMAZEPAM (Preferred Pharmaceuticals), TEMAZEPAM (Proficient Rx LP), TEMAZEPAM (Proficient Rx LP), TEMAZEPAM (Proficient Rx LP), TEMAZEPAM (REMEDYREPACK), TEMAZEPAM (Solco Healthcare U.S.)

[Classification]
* Anatomical Therapeutic Chemical (ATC) classification > N NERVOUS SYSTEM > N05 PSYCHOLEPTICS > N05C HYPNOTICS AND SEDATIVES > N05CD Benzodiazepine derivatives > N05CD07 Temazepam
* USP drug classification > Sleep Disorder Agents > Sleep Promoting Agents > GABA Receptor Complexes > Temazepam
* Drug groups > Neuropsychiatric agent > DG01835  Benzodiazepine sedative-hypnotics
* Drug groups > Neuropsychiatric agent > DG03202  Hypnotic
* Drug groups > Neuropsychiatric agent > DG01567  GABA-A receptor agonist
* Drug classes > Neuropsychiatric agent > DG03202  Hypnotic
* Target-based classification of drugs > Ion channels > Ligand-gated ion channels > GABA (ionotropic) > GABR
* Narcotics and psychotropics in Japan [br08308.html] > Psychotropics by Cabinet order Article 3 (78 substances)

[Comment]
* Temazepam is metabolite of Diazepam.
* Benzodiazepine derivative
* Same as: C07125
* ATC code: N05CD07
* Product: D00370<US>

[Cross-references]
* CAS: 846-50-4
* PubChem: 7847436
* ChEBI: 9435
* LigandBox: D00370
* NIKKAJI: J7.138B
